PPIB: pathway-derived functional interactions
Reactome functional interaction network. Organism: Homo sapiens.

PPIB acts on [activation] BSG, SDC1.
PPIB acts on [catalysis] COL10A1, COL11A1, COL11A2, COL12A1, COL13A1, COL14A1, COL15A1, COL16A1, COL17A1, COL18A1, COL19A1, COL1A1, COL1A2, COL20A1, COL21A1, COL22A1, COL23A1, COL24A1, COL25A1, COL26A1, COL27A1, COL28A1, COL2A1, COL3A1, COL4A1, COL4A2, COL4A3, COL4A4, COL4A5, COL4A6, COL5A1, COL5A2, COL5A3, COL6A1, COL6A2, COL6A3, COL7A1, COL8A1, COL8A2, COL9A1, COL9A2, COL9A3, SERPINH1.
PPIB is functionally linked, without direction, to [same complex] CRTAP, P3H1.